# cis-2-Hydroxycinnamate <=> Coumarin + H2O
KEGG reaction R04999

Equation:
cis-2-Hydroxycinnamate <=> Coumarin + H2O

Compounds:
H2O (C00001, H2O)
cis-2-Hydroxycinnamate (C05838, C9H8O3)
Coumarin (C05851, C9H6O2)

Substrate-product pairs:
cis-2-Hydroxycinnamate / Coumarin (RC01255)

Pathways:
Biosynthesis of various plant secondary metabolites (map00999)
Biosynthesis of secondary metabolites (map01110)

Comment:
non enzymatic
